MNXR116210: cyclohexane-1-carbonyl-CoA dehydrogenase (electron-transfer flavoprotein)

Reaction: a reduced electron-transfer flavoprotein + cyclohex-1-ene-1-carbonyl-CoA = cyclohexane-1-carbonyl-CoA + an oxidized electron-transfer flavoprotein
Not balanced or not checked.
Compounds:
- a reduced electron-transfer flavoprotein (MNXM2229; metacycM:ETF-Reduced), C13H13N4O2*, charge 0, SMILES [*]CN1C2=C(C=C(C)C(C)=C2)NC2=C1NC(=O)NC2=O
- cyclohex-1-ene-1-carbonyl-CoA (MNXM3956; chebi:76270), C28H40N7O17P3S, charge -4, SMILES CC(C)(COP(=O)([O-])OP(=O)([O-])OC[C@H]1O[C@@H](N2C=NC3=C2N=CN=C3N)[C@H](O)[C@@H]1OP(=O)([O-])[O-])[C@@H](O)C(=O)NCCC(=O)NCCSC(=O)C1=CCCCC1
- cyclohexane-1-carbonyl-CoA (MNXM5111; chebi:76271), C28H42N7O17P3S, charge -4, SMILES CC(C)(COP(=O)([O-])OP(=O)([O-])OC[C@H]1O[C@@H](N2C=NC3=C2N=CN=C3N)[C@H](O)[C@@H]1OP(=O)([O-])[O-])[C@@H](O)C(=O)NCCC(=O)NCCSC(=O)C1CCCCC1
- an oxidized electron-transfer flavoprotein (MNXM53428; metacycM:ETF-Oxidized), C13H10N4O2*, charge -1, SMILES [*]CN1C2=CC(C)=C(C)C=C2N=C2C(=O)[N-]C(=O)N=C21
EC numbers: 1.3.8.11 (cyclohexane-1-carbonyl-CoA dehydrogenase (electron-transfer flavoprotein))

The same reaction in each source database:
- MetaCyc R282-RXN: cyclohexane-1-carbonyl-CoA + an oxidized electron-transfer flavoprotein + H+ <=> cyclohex-1-ene-1-carbonyl-CoA + a reduced electron-transfer flavoprotein
- ModelSEED rxn45019: H+ + Cyclohexane-1-carboxyl-CoA + ETF-Oxidized = Cyclohex-1-ene-1-carboxyl-CoA + ETF-Reduced
